MNXR177938: 19-oxoandrostenedione 2-beta:hydroxylase

Reaction: formate + Oxidized-Flavoproteins + estrone + H2O = Reduced-Flavoproteins + 19-oxo-androst-4-ene-3,17-dione + O2
Not balanced or not checked.
Compounds:
- formate (MNXM39; chebi:15740), CHO2, charge -1, SMILES [H]C(=O)[O-]
- Oxidized-Flavoproteins (MNXM729102; seedM:cpd27744), C12H9N4O2*, charge 0, SMILES [*]N1C2=CC(C)=C(C)C=C2N=C2C(=O)NC(=O)N=C21
- estrone (MNXM734122; chebi:17263), C18H22O2, charge 0, SMILES C[C@]12CC[C@@H]3C4=C(C=C(O)C=C4)CC[C@H]3[C@@H]1CCC2=O
- H2O (WATER; mnx:WATER), H2O, charge 0, SMILES [H]O[H]
- Reduced-Flavoproteins (MNXM728243; seedM:cpd28070), C12H11N4O2*, charge 0, SMILES [*]N1C2=CC(C)=C(C)C=C2NC2C(=O)NC(=O)N=C21
- 19-oxo-androst-4-ene-3,17-dione (MNXM733932; chebi:799), C19H24O3, charge 0, SMILES C[C@]12CC[C@H]3[C@@H](CCC4=CC(=O)CC[C@@]43C=O)[C@@H]1CCC2=O
- O2 (MNXM735438; chebi:15379), O2, charge 0, SMILES O=O
EC numbers: 1.14.14.1 (unspecific monooxygenase)

The same reaction in each source database:
- ModelSEED rxn26976 (19-oxoandrostenedione 2-beta:hydroxylase; RXN66-346.c): O2 + 19-Oxoandrostendione + Reduced-Flavoproteins = H2O + Formate + 2 H+ + Estrone + Oxidized-Flavoproteins
- ModelSEED rxn37826 (19-oxoandrostenedione 2-beta:hydroxylase; RXN66-346.r): O2 + 19-Oxoandrostendione + Reduced-Flavoproteins = H2O + Formate + 2 H+ + Estrone + Oxidized-Flavoproteins
